PAN2: pathway-derived functional interactions
Reactome functional interaction network. Organism: Homo sapiens.

PAN2 acts on [catalysis] EIF4A1, EIF4A2, EIF4A3, EIF4B, EIF4E, EIF4G1, PABPC1, PAIP1.
PAN2 is functionally linked, without direction, to [same complex] PAN3.